Reaction: alpha-lactose (MNXM1104434) [side 1] + H(+) (MNXM1) [side 1] + ADP (MNXM40333) [side 1] + phosphate (MNXM9) [side 1] = alpha-lactose (MNXM1104434) [side 2] + ATP (MNXM3) [side 1] + H2O (WATER) [side 1]
Mass and charge balanced. Transport between compartments.
Compounds:
- alpha-lactose (MNXM1104434; chebi:36219), C12H22O11, charge 0, SMILES OC[C@H]1O[C@@H](O[C@H]2[C@H](O)[C@@H](O)[C@@H](O)O[C@@H]2CO)[C@H](O)[C@@H](O)[C@H]1O
- H(+) (MNXM1; mnx:PROTON), H, charge 1, SMILES [H+]
- ADP (MNXM40333; chebi:456216), C10H12N5O10P2, charge -3, SMILES NC1=NC=NC2=C1N=CN2[C@@H]1O[C@H](COP(=O)([O-])OP(=O)([O-])[O-])[C@@H](O)[C@H]1O
- phosphate (MNXM9; chebi:43474), HO4P, charge -2, SMILES [H]OP(=O)([O-])[O-]
- ATP (MNXM3; chebi:30616), C10H12N5O13P3, charge -4, SMILES NC1=NC=NC2=C1N=CN2[C@@H]1O[C@H](COP(=O)([O-])OP(=O)([O-])OP(=O)([O-])[O-])[C@@H](O)[C@H]1O
- H2O (WATER; mnx:WATER), H2O, charge 0, SMILES [H]O[H]

The same reaction in each source database:
- ModelSEED: H2O [inside] + ATP [inside] + LACT [outside] = ADP [inside] + Phosphate [inside] + H+ [inside] + LACT [inside]
- VMH: Water [cytosol] + ATP [cytosol] + Lactose [extracellular] => h [cytosol] + ADP [cytosol] + hydrogenphosphate [cytosol] + Lactose [cytosol]
- VMH: Water [cytosol] + ATP [cytosol] + Lactose [periplasm] => h [cytosol] + ADP [cytosol] + hydrogenphosphate [cytosol] + Lactose [cytosol]

Names: ATP phosphohydrolase (disaccharide-importing); 3.6.3.18-RXN.ce.metaexp.LACTOSE_LACTOSE; Lactose transport out via ABC system; lactose transport via ABC system (import); oligosaccharide-transporting ATPase
EC numbers: 3.6.3.18 (Transferred entry: 7.5.2.2)
Source identifiers: ModelSEED rxn05598, VMH LCTSabc, VMH LCTSabcpp
MetaNetX MNXR188314
